Organism: Ralstonia nicotianae (strain ATCC BAA-1114 / GMI1000) (Ralstonia solanacearum)

Member: Apolipoprotein N-acyltransferase, gene lnt (RSc0527), UniProt Q8Y210, EC 2.3.1.269
  N-terminal S-1,2-diacyl-sn-glyceryl-L-cysteinyl-[lipoprotein] + a glycerophospholipid = N-acyl-S-1,2-diacyl-sn-glyceryl-L-cysteinyl-[lipoprotein] + a 2-acyl-sn-glycero-3-phospholipid + H(+) [RHEA:48228]
  Location: Cell inner membrane; Multi-pass membrane protein
  Function: Catalyzes the phospholipid dependent N-acylation of the N-terminal cysteine of apolipoprotein, the last step in lipoprotein maturation.
  Evidence for the pathway: by sequence model

Pathway: lipoprotein biosynthesis (N-acyl transfer) (protein modification) in Ralstonia nicotianae (strain ATCC BAA-1114 / GMI1000) (Ralstonia solanacearum).
